Variant: LAMB3 mutation
KEGG variant 3914v1, Homo sapiens
Type: Loss of function
Gene: LAMB3  laminin subunit beta 3

Variations
* mutations; OmimVar: 150310

Networks
* Integrin signaling (nt06548)

Diseases
* Epidermolysis bullosa, junctional (H00586)
* Amelogenesis imperfecta (H00615)

References
* Pulkkinen L and Uitto J. Heterozygosity for premature termination codon mutations in LAMB3 in siblings with non-lethal junctional epidermolysis bullosa. J Invest Dermatol 111:1244-6 (1998) PMID:9856855
* Pulkkinen L et al. A homozygous nonsense mutation in the beta 3 chain gene of laminin 5 (LAMB3) in Herlitz junctional epidermolysis bullosa. Genomics 24:357-60 (1994) PMID:7698759
* Kim JW et al. LAMB3 mutations causing autosomal-dominant amelogenesis imperfecta. J Dent Res 92:899-904 (2013) doi:10.1177/0022034513502054
